ModelSEED model template for human. Each reaction is followed by the functional roles that bring it into a model.

alpha-D-Glucose 6-phosphate => Phosphate + 2-Deoxyinosose (rxn15771; gapfilling)
beta-D-Glucose 6-phosphate => Phosphate + 2-Deoxyinosose (rxn15772; gapfilling)
UDP-N-acetylglucosamine + 2-Deoxystreptamine <=> UDP + H+ + 2'-N-Acetylparomamine (rxn15848; gapfilling)
H2O + 2'-N-Acetylparomamine <=> Acetate + H+ + Paromamine (rxn15849; gapfilling)
O2 + H+ + Paromamine => H2O2 + 6'-Dehydro-6'-oxoparomamine (rxn15850; gapfilling)
L-Glutamine + 6'-Dehydro-6'-oxoparomamine <=> 2-Oxoglutaramate + Neamine (rxn15851; gapfilling)
PRPP + Neamine => PPi + 5''-Phosphoribostamycin (rxn15852; gapfilling)
H2O + 5''-Phosphoribostamycin <=> Phosphate + Vistamycin (rxn15853; gapfilling)
UDP-N-acetylglucosamine + Vistamycin <=> UDP + H+ + 2'''-N-Acetyl-6'''-deamino-6'''-hydroxyneomycin C (rxn15854; gapfilling)
H2O + 2'''-N-Acetyl-6'''-deamino-6'''-hydroxyneomycin C <=> Acetate + H+ + 6'''-Deamino-6'''-hydroxyneomycin C (rxn15855; gapfilling)
O2 + H+ + 6'''-Deamino-6'''-hydroxyneomycin C => H2O2 + 6'''-Deamino-6'''-dehydro-6'''-oxoneomycin C (rxn15856; gapfilling)
L-Glutamine + 6'''-Deamino-6'''-dehydro-6'''-oxoneomycin C <=> 2-Oxoglutaramate + Neomycin C (rxn15857; gapfilling)
Neomycin C <=> Neomycin B (rxn15858; gapfilling)
UDP-glucose + 2-Deoxystreptamine <=> UDP + H+ + 2'-deamino-2'-hydroxyparomamine (rxn23402; gapfilling)
O2 + 2'-deamino-2'-hydroxyparomamine => H2O2 + 2'-deamino-2'-hydroxy-6'-oxoparomamine (rxn23435; gapfilling)
2-Oxoglutarate + 2'-deamino-2'-hydroxyneamine <=> L-Glutamate + 2'-deamino-2'-hydroxy-6'-oxoparomamine (rxn23406; gapfilling)
ATP + L-Glutamate + ACP <=> ADP + Phosphate + gamma-L-Glutamyl-ACP (rxn15859; gapfilling)
gamma-L-Glutamyl-ACP => CO2 + GABA-ACP (rxn15861; gapfilling)
ATP + L-Glutamate + GABA-ACP <=> ADP + Phosphate + gamma-L-Glutamyl-4-aminobutyryl-ACP (rxn15860; gapfilling)
O2 + FMNH2 + gamma-L-Glutamyl-4-aminobutyryl-ACP => H2O + FMN + gamma-L-Glutamyl-4-amino-2-hydroxybutyryl-ACP (rxn15862; gapfilling)
Vistamycin + gamma-L-Glutamyl-4-amino-2-hydroxybutyryl-ACP => 4 H+ + ACP + gamma-L-Glutamyl-butirosin B (rxn15863; gapfilling)
gamma-L-Glutamyl-butirosin B <=> 5-Oxoproline + Butirosin B (rxn15864; gapfilling)
Butirosin B <=> Butirosin A (rxn15865; gapfilling)
2-Oxoglutarate + Neamine <=> L-Glutamate + 6'-Dehydro-6'-oxoparomamine (rxn23419; gapfilling)
2-Oxoglutarate + Neomycin C <=> L-Glutamate + 6'''-Deamino-6'''-dehydro-6'''-oxoneomycin C (rxn23443; gapfilling)

These steps belong to the pathway Butirosin and neomycin biosynthesis.